sch210971 (cpd33564) in ModelSEED biochemistry

formula C25H33NO6, charge -2, mass 443.539; SMILES C/C=C(/C)[C@@H]1C=C[C@@H]2C[C@H](C)C[C@H](C)[C@H]2[C@@H]1/C([O-])=C1/C(=O)N[C@H](CC(C)(O)C(=O)[O-])C1=O; InChIKey AVZATKWNGXCSDN-JNFXHYFKSA-L

MetaCyc CPD-18284

Formed in:
- 3-[(2R)-3,5-dioxo-4-[(2E.4S,6S,8E,10E,12E)-4,6,12-trimethyltetradeca-2,8,10,12-tetraenoyl]pyrrolidin-2-yl]-2-hydroxy-2-methylpropanoate <=> sch210971 (rxn43867)
- (2S)-3-[(2S)-3,5-dioxo-4-[(2E,4R,6R,8E,10E,12E)-4,6,12-trimethyltetradeca-2,8,10,12-tetraenoyl]pyrrolidin-2-yl]-2-hydroxy-2-methylpropanoate => sch210971 (rxn58828)